Fatty acid biosynthesis
Organism: Danio rerio. WikiPathways WP1352.
This pathway was inferred from Homo sapiens pathway WP357(r30271)] with a 56% conversion rate.
Classified as: fatty acid biosynthetic pathway

Interactions (the order is not curated; it follows the arrows of the diagram):
1. Pyruvate -> Oxaloacetate (promoted by pc (pcxb))
2. Citrate -> Acetyl-CoA (promoted by acly (aclya))
3. Acetyl-CoA -> Acetyl-ACP (promoted by FASN)
4. Acetyl-CoA -> Malonyl-CoA (promoted by (im:7138837 (acaca), LOC556236 (acacb)))
5. Acetyl-ACP -> Acetyl-synthase (promoted by FASN)
6. Acetyl-synthase -> Acetoacetyl-ACP (promoted by FASN)
7. Acetoacetyl-ACP -> beta-hydroxybutyryl (promoted by FASN)
8. beta-hydroxybutyryl -> Crotonoyl-ACP (promoted by FASN)
9. Crotonoyl-ACP -> Butyryl-ACP + FASN
10. Butyryl-ACP -> Palmitoyl-ACP (dashed line)
11. Butyryl-ACP -> Malonyl-CoA (dashed line)
12. Palmitoyl-ACP -> Palmitate (promoted by FASN)
13. Palmitate -> 3-ketoacyl-CoA (promoted by zgc:56036 (acaa2))
14. 3-ketoacyl-CoA -> 3-L-Hydroxyacyl-CoA (promoted by hadh)
15. 3-L-Hydroxyacyl-CoA -> trans-delta2-enoyl-CoA (promoted by (echs1, zgc:85763 (echdc2), LOC793576, zgc:158321 (echdc3), zgc:101710 (ech1)))
16. trans-delta2-enoyl-CoA -> Acyl-CoA (n+2) (promoted by (pecr, mecr, zgc:92356 (decr1)))
17. Acyl-CoA (n+2) -> Long-Chain fatty acid (promoted by scdb)
18. Long-Chain fatty acid -> Fatty acyl CoA (promoted by (zgc:92083 (acsl5), ACSL4, acss2, ACSL3 (acsl3b), ACSL1 (acsl1a), wu:fa04h02 (acsl6)))
19. Fatty acyl CoA -> Triacylglyceride Synthesis pathway (dashed line)
20. Malonyl-CoA -> Malonyl-ACP (promoted by FASN)
21. Malonyl-ACP -> Acetoacetyl-ACP (promoted by FASN)

Genes and proteins (21): fasn, echs1, acsl5, pecr, echdc2, acaca, LOC793576, scdb, acss2, echdc3, aclya, acsl3b, hadh, acacb, acsl1a, pcxb, acaa2, mecr, decr1, acsl6, ech1

Metabolites: Citrate, Long-Chain fatty acid, Pyruvate, Palmitoyl-ACP, trans-delta2-enoyl-CoA, 3-L-Hydroxyacyl-CoA, Acetyl-synthase, Palmitate, Fatty acyl CoA, Malonyl-ACP, Butyryl-ACP, Oxaloacetate, 3-ketoacyl-CoA, Crotonoyl-ACP, Acetoacetyl-ACP, Acetyl-ACP, beta-hydroxybutyryl, Malonyl-CoA, Acetyl-CoA, Acyl-CoA (n+2)

Diagram labels: TCA Cycle; 6 iterations; less than 6 iterations